Escherichia_coli_MG1655_HMOs (BioModels MODEL2405300001): Pyruvate metabolism
Organism: Escherichia coli
27 reactions and 56 genes.
The model assigns no subsystems; reactions are grouped by the KEGG pathway of their KEGG reaction, so a group may be only a fragment of its pathway.

reaction | equation | compartment | EC | gene rule | PMID
Acetaldehyde dehydrogenase (acetylating) | Acetaldehyde + CoA + NAD+ ⇌ Acetyl-CoA + H+ + NADH | cytosol | 1.2.1.10 | NP_414885.1 or NP_415757.1 or NP_416950.1 | -
Acetyl-CoA C-acetyltransferase | 2 Acetyl-CoA ⇌ Acetoacetyl-CoA + CoA | cytosol | 2.3.1.9 | NP_416728.1 or NP_416844.1 or YP_026272.1 | -
3-ketoacyl-CoA thiolase | Acetoacetyl-CoA + CoA → 2 Acetyl-CoA | cytosol | 2.3.1.9 | NP_416844.1 or YP_026272.1 | -
Acetyl-CoA carboxylase | Acetyl-CoA + ATP + Bicarbonate → ADP + H+ + Malonyl CoA + Phosphate | cytosol | 6.4.1.2 | (NP_414727.1 and NP_417722.1) or (NP_414727.1 and NP_416819.1 and NP_417722.1) or (NP_414727.1 and NP_416819.1 and NP_417721.1 and NP_417722.1) | -
2-isopropylmalate synthase | 3-Methyl-2-oxobutanoate + Acetyl-CoA + H2O → 3-Carboxy-3-hydroxy-4-methylpentanoate + CoA + H+ | cytosol | 2.3.3.13 | NP_414616.1 | -
Malate synthase | Acetyl-CoA + Glyoxylate + H2O → CoA + H+ + L-Malate | cytosol | 2.3.3.9 | NP_417450.1 or NP_418438.1 | -
(S)-Malate:(acceptor) oxidoreductase | FAD + L-Malate → FADH2 + Oxaloacetate | cytosol | 1.1.5.4 | NP_416714.1 | -
Malate dehydrogenase | L-Malate + NAD+ ⇌ H+ + NADH + Oxaloacetate | cytosol | 1.1.1.299, 1.1.1.37 | NP_417241.1 or NP_417703.1 | -
Oxaloacetate decarboxylase | H+ + Oxaloacetate → CO2 + Pyruvate | cytosol | 1.1.1.38, 1.1.1.40, 4.1.1.3 | NP_416364.1 | -
D-lactate dehydrogenase | D-Lactate + NAD+ ⇌ H+ + NADH + Pyruvate | cytosol | 1.1.1.28 | NP_415898.1 or NP_416637.1 | -
Pyruvate formate lyase | CoA + Pyruvate → Acetyl-CoA + Formate | cytosol | 2.3.1.54 | NP_418386.1 or NP_418796.1 or (NP_415344.1 and NP_415345.2) or (NP_415422.1 and NP_415423.1) or (NP_415422.1 and NP_417074.1) or (NP_415422.1 and YP_026205.1) or (NP_418386.1 and NP_418387.3) or (NP_415422.1 and NP_415423.1 and NP_417074.1) | -
Phosphotransacetylase | Acetyl-CoA + Phosphate ⇌ Acetyl phosphate + CoA | cytosol | 2.3.1.8 | NP_416800.1 or NP_416953.1 | -
Acetate kinase | Acetate + ATP ⇌ Acetyl phosphate + ADP | cytosol | 2.7.2.1, 2.7.2.15 | NP_416363.1 or NP_416799.1 or NP_417585.2 | -
Phosphoenolpyruvate synthase | ATP + H2O + Pyruvate → AMP + 2 H+ + Phosphoenolpyruvate + Phosphate | cytosol | 2.7.9.2 | NP_416217.1 | -
Phosphoenolpyruvate carboxylase | CO2 + H2O + Phosphoenolpyruvate → H+ + Oxaloacetate + Phosphate | cytosol | 4.1.1.31 | NP_418391.1 | -
Phosphoenolpyruvate carboxykinase | ATP + Oxaloacetate → ADP + CO2 + Phosphoenolpyruvate | cytosol | 4.1.1.49 | NP_417862.1 | -
Pyruvate kinase | ADP + H+ + Phosphoenolpyruvate → ATP + Pyruvate | cytosol | 2.7.1.40 | NP_415613.1 or NP_416191.1 or NP_416368.1 | -
Fumarase | Fumarate + H2O ⇌ L-Malate | cytosol | 4.2.1.2 | NP_416128.1 or NP_416129.1 or NP_418546.1 | -
Malic enzyme (NAD) | L-Malate + NAD+ → CO2 + NADH + Pyruvate | cytosol | 1.1.1.38, 1.1.1.39 | NP_415996.2 | -
Malic enzyme (NADP) | L-Malate + NADP+ → CO2 + NADPH + Pyruvate | cytosol | 1.1.1.40 | NP_416958.1 | -
Aldehyde dehydrogenase (acetaldehyde, NAD) | Acetaldehyde + H2O + NAD+ → Acetate + 2 H+ + NADH | cytosol | 1.2.1.3, 1.2.1.5 | NP_415816.1 | -
Aldehyde dehydrogenase (acetaldehyde, NADP) | Acetaldehyde + H2O + NADP+ → Acetate + 2 H+ + NADPH | cytosol | 1.2.1.-, 1.2.1.4, 1.2.1.5 | NP_415026.1 or NP_417476.1 or NP_417484.1 or NP_418045.4 or NP_418690.4 | -
Glyoxalase III | H2O + Methylglyoxal → H+ + D-Lactate | cytosol | 4.2.1.130 | NP_416476.1 | -
D-Lactaldehyde:NAD+ 1-oxidoreductase | H+ + Methylglyoxal + NADH → D-Lactaldehyde + NAD+ | cytosol | 1.1.1.78, 1.1.1.79 | NP_418380.4 | -
Lactaldehyde dehydrogenase | H2O + L-Lactaldehyde + NAD+ → 2 H+ + L-Lactate + NADH | cytosol | 1.2.1.22 | NP_415933.1 | -
Hydroxyacylglutathione hydrolase | H2O + (R)-S-Lactoylglutathione → Reduced glutathione + H+ + D-Lactate | cytosol | 3.1.2.6 | NP_414748.1 | -
Lactoylglutathione lyase | Reduced glutathione + Methylglyoxal → (R)-S-Lactoylglutathione | cytosol | 4.4.1.5 | NP_414729.4 or NP_416168.1 | -